Tyrosine, Tryptophan, and Phenylalanine Metabolism in Escherichia coli W
Subsystem of iEC1364_W, a genome-scale metabolic model of Escherichia coli W. It holds 24 reactions and 26 genes.
The model file names no subsystems; reactions are grouped by the subsystem or pathway that their identifiers have in BiGG, VMH, KEGG or MetaCyc, so a group may be only a fragment of its pathway.

1. 3-deoxy-D-arabino-heptulosonate 7-phosphate synthetase (DDPA), EC 2.5.1.54
   D-Erythrose 4-phosphate + H2O + Phosphoenolpyruvate -> 2-Dehydro-3-deoxy-D-arabino-heptonate 7-phosphate + Phosphate  (cytosol)
   Genes: aroF [ECW_m2829] or aroG [ECW_m0809] or aroH [ECW_m1873]

2. 3-dehydroquinate synthase (DHQS), EC 4.2.3.4
   2-Dehydro-3-deoxy-D-arabino-heptonate 7-phosphate -> 3-Dehydroquinate + Phosphate  (cytosol)
   Genes: aroB [ECW_m3644]

3. 3-dehydroquinate dehydratase, irreversible (DHQTi), EC 4.2.1.10
   3-Dehydroquinate -> 3-Dehydroshikimate + H2O  (cytosol)
   Genes: aroD [ECW_m1862]

4. Shikimate dehydrogenase (SHK3Dr), EC 1.1.1.25, 1.1.1.282
   3-Dehydroshikimate + H+ + Nicotinamide adenine dinucleotide phosphate - reduced <-> Nicotinamide adenine dinucleotide phosphate + Shikimate  (cytosol)
   Genes: ydiB [ECW_m1861] or aroE [ECW_m3549]

5. Shikimate kinase (SHKK), EC 2.7.1.71
   ATP + Shikimate -> ADP + H+ + Shikimate 5-phosphate  (cytosol)
   Genes: aroK [ECW_m3645] or aroL [ECW_m0458]

6. 3-phosphoshikimate 1-carboxyvinyltransferase (PSCVT), EC 2.5.1.19
   Phosphoenolpyruvate + Shikimate 5-phosphate <-> 5-O-(1-Carboxyvinyl)-3-phosphoshikimate + Phosphate  (cytosol)
   Genes: aroA [ECW_m1018]

7. Chorismate synthase (CHORS), EC 4.2.3.5
   5-O-(1-Carboxyvinyl)-3-phosphoshikimate -> Chorismate + Phosphate  (cytosol)
   Genes: aroC [ECW_m2518]

8. Anthranilate synthase (ANS), EC 4.1.3.27
   Chorismate + L-Glutamine -> Anthranilate + L-Glutamate + H+ + Pyruvate  (cytosol)
   Genes: trpD [ECW_m1355] and trpE [ECW_m1356]

9. Acetyl-CoA:anthranilate acetyltransferase (ACANTHAT)
   Acetyl-CoA + Anthranilate -> N-Acetylanthranilate + Coenzyme A  (cytosol)
   Genes: nhoA [ECW_m1591]

10. Anthranilate phosphoribosyltransferase (ANPRT), EC 2.4.2.18
   Anthranilate + 5-Phospho-alpha-D-ribose 1-diphosphate -> Diphosphate + N-(5-Phospho-D-ribosyl)anthranilate  (cytosol)
   Genes: trpD [ECW_m1355]

11. Phosphoribosylanthranilate isomerase (irreversible) (PRAIi), EC 5.3.1.24
   N-(5-Phospho-D-ribosyl)anthranilate -> 1-(2-Carboxyphenylamino)-1-deoxy-D-ribulose 5-phosphate  (cytosol)
   Genes: trpC [ECW_m1354]

12. Indole-3-glycerol-phosphate synthase (IGPS), EC 4.1.1.48
   1-(2-Carboxyphenylamino)-1-deoxy-D-ribulose 5-phosphate + H+ -> C'-(3-Indolyl)-glycerol 3-phosphate + CO2 + H2O  (cytosol)
   Genes: trpC [ECW_m1354]

13. Tryptophan synthase (indoleglycerol phosphate) (TRPS1), EC 4.2.1.20
   C'-(3-Indolyl)-glycerol 3-phosphate + L-Serine -> Glyceraldehyde 3-phosphate + H2O + L-Tryptophan  (cytosol)
   Genes: trpA [ECW_m1352] and trpB [ECW_m1353]

14. Tryptophanase (L-tryptophan) (TRPAS2), EC 4.1.99.1
   H2O + L-Tryptophan <-> Indole + Ammonium + Pyruvate  (cytosol)
   Genes: tnaA [ECW_m4007]

15. Tryptophan synthase (indole) (TRPS2), EC 4.2.1.122, 4.2.1.20
   Indole + L-Serine -> H2O + L-Tryptophan  (cytosol)
   Genes: trpA [ECW_m1352] and trpB [ECW_m1353]

16. Tryptophan synthase (indoleglycerol phosphate) (TRPS3), EC 4.1.2.8, 4.2.1.20
   C'-(3-Indolyl)-glycerol 3-phosphate -> Glyceraldehyde 3-phosphate + Indole  (cytosol)
   Genes: trpA [ECW_m1352] and trpB [ECW_m1353]

17. Phenylalanine transaminase (PHETA1), EC 2.6.1.57, 2.6.1.5, 2.6.1.9, 2.6.1.1
   2-Oxoglutarate + L-Phenylalanine <-> L-Glutamate + Phenylpyruvate  (cytosol)
   Genes: tyrB [ECW_m4419] or aspC [ECW_m1038] or ilvE [ECW_m4069]

18. Tyrosine transaminase (TYRTA), EC 2.6.1.57, 2.6.1.5, 2.6.1.9, 2.6.1.1
   2-Oxoglutarate + L-Tyrosine <-> 3-(4-Hydroxyphenyl)pyruvate + L-Glutamate  (cytosol)
   Genes: tyrB [ECW_m4419] or aspC [ECW_m1038]

19. Chorismate mutase (CHORM), EC 5.4.99.5
   Chorismate -> Prephenate  (cytosol)
   Genes: pheA [ECW_m2827] or tyrA [ECW_m2828]

20. Prephenate dehydrogenase (PPND), EC 1.3.1.12
   Nicotinamide adenine dinucleotide + Prephenate -> 3-(4-Hydroxyphenyl)pyruvate + CO2 + Nicotinamide adenine dinucleotide - reduced  (cytosol)
   Genes: tyrA [ECW_m2828]

21. Prephenate dehydratase (PPNDH), EC 4.2.1.91, 4.2.1.51
   H+ + Prephenate -> CO2 + H2O + Phenylpyruvate  (cytosol)
   Genes: pheA [ECW_m2827]

22. Quinate dehydrogenase (QUINDH), EC 1.1.1.24, 1.1.1.282
   Nicotinamide adenine dinucleotide + Quinate <-> 3-Dehydroquinate + 2 H+ + Nicotinamide adenine dinucleotide - reduced  (cytosol)
   Genes: ydiB [ECW_m1861]

23. Phospho-L-tyrosine phosphatase (periplasmic) (TYRPpp)
   H2O + Phosphotyrosine -> Phosphate + L-Tyrosine  (periplasm)
   Genes: aphA [ECW_m4420]

24. Amidase (AMID3), EC 3.5.1.4
   H2O + Indole 3 acetamide -> Indole 3 acetate + Ammonium  (cytosol)
   Genes: ybeM [ECW_m0680] or amiD [ECW_m0976]

Genes: nhoA, trpD, trpE, pheA, tyrA, aroC, aroB, aroD, aroF, aroG, aroH, trpC, tyrB, aspC, ilvE, aroA, ydiB, aroE, aroK, aroL, trpA, trpB, tnaA, aphA, ybeM, amiD